Organism: Shewanella sp. (strain ANA-3)

Sub-pathway: O-succinyl-L-homoserine from L-homoserine
Step 1 of 1: Homoserine O-succinyltransferase, gene metAS (Shewana3_2772), UniProt A0KYY0, EC 2.3.1.46
  L-homoserine + succinyl-CoA = O-succinyl-L-homoserine + CoA [RHEA:22008]
  Location: Cytoplasm
  Function: Transfers a succinyl group from succinyl-CoA to L-homoserine, forming succinyl-L-homoserine.
  Evidence for the pathway: by sequence model

Pathway: L-methionine biosynthesis via de novo pathway (amino-acid biosynthesis) in Shewanella sp. (strain ANA-3).
